Pathway figure: Emerging cGAS‐STING Agonist‐Based Nanotherapeutics: Mechanistic Insights and Applications in Cancer Combination Therapy
Paper: Emerging cGAS‐STING Agonist‐Based Nanotherapeutics: Mechanistic Insights and Applications in Cancer Combination Therapy. Zhaomeng Wang, et al. Adv Sci (Weinh). 2025 Sep;12(36). PMC12463035, F2

Caption: Schematic representation of cGAS‐STING pathway agonist‐based nanotherapeutics, highlighting their molecular mechanisms, therapeutic rationale, and applications in combination strategies for cancer immunotherapy
